SPOA0336 - Rhodobacterales
Rhodobacterales, RegPrecise 3

Biological process: Sugar utilization
Regulator family: LacI
Regulator type: Transcription factor
Genomes: Sulfitobacter sp. EE-36 (6 genes); Silicibacter pomeroyi DSS-3 (6 genes)
Most common sites: AGATGACAGCGCTGTCATTA, TAATGACAGCGCTGTCATCT, AAATGATTGCGCAACCATTA, AAATGATTGCGCAACCATTT, AAATGGTTGCGCAATCATTT, TAATGGTTGCGCAATCATTT

Regulated gene orthologs, most conserved first:
- SPOA0335 (TRAP dicarboxylate family transporter, DctP subunit): 2 of 2 genomes (EE36_06248, SPOA0335)
- SPOA0334 (TRAP dicarboxylate family transporter, DctQ subunit): 2 of 2 genomes (EE36_06253, SPOA0334)
- SPOA0333 (TRAP dicarboxylate family transporter, DctM subunit): 2 of 2 genomes (EE36_06258, SPOA0333)
- COG0129 (L-arabinonate dehydratase): 2 of 2 genomes (EE36_06263, SPOA0332)
- kdgK (2-dehydro-3-deoxygluconate kinase (EC 2.7.1.45)): 2 of 2 genomes (EE36_06268, SPOA0331)
- SPOA0336 (Transcriptional regulator, LacI family): 2 of 2 genomes (EE36_06243, SPOA0336)
